Category: Vesicle
Organism: Homo sapiens
Source: Wang, function

Members (20):
AP2B1, APBA1, CASKIN1, CLTA, CPLX1, DOC2A, RPH3A, SH3GL2, SNAP25, SNAPIN, SNPH, STX3, STXBP6, SV2A, SYN1, SYP, SYT1, UNC13B, VAMP1, VAPA